Organism: Homo sapiens
Category: Metabolite Pathway / Drug Action

Proteins
Interferon gamma (IFNG, P01579); Interferon alpha/beta receptor 1 (IFNAR1, P17181); Interferon alpha/beta receptor 2 (IFNAR2, P48551); Interleukin-10 receptor subunit alpha (IL10RA, Q13651); Interleukin-10 receptor subunit beta (IL10RB, Q08334); NF-kappa-B essential modulator (IKBKG, Q9Y6K9); RAC-beta serine/threonine-protein kinase (AKT2, P31751); Inhibitor of nuclear factor kappa-B kinase subunit beta (IKBKB, O14920)

Genes in the diagram
IFNGR1, IFNGR2, IL10, STAT3, TRAF1, PDPK1, RS1, IRF7, STAT1, STAT5A, CRKL, IRF9, STAT2, CHUK, NFKB1, JAK1, TYK2, JAK2

Compounds and other labels in the diagram
Antigen; Lipopolysaccharide; Phosphate; Proliferation

Description
Interferon beta-1a is a recombinant form of the human interferon. It is used to slow disease progression and reduce the clinical symptoms of patients with relapsing multiple sclerosis (RMS). It can also be used for condyloma acuminatum. Interferon beta-1a binds to type 1 interferon receptors (IFNAR and IFNAR2c). This drug activates the dimerization of these receptors. This action activates the Jak tyrosine kinases (Jak1 and Tyk2). These transphosphorylate themselves and phosphorylate the IFNAR and IFNAR2c. This receptor complex also phosphorylates STAT3 homodimers. The IFNAR complex phosphorylates STAT5 which binds with Crk-like protein (CRKL). This activates the transcription of gamma-activated sequence (GAS) elements, which activates an inflammatory response and immunoregulation. When phosphorylated, the receptors bind to Stat1 and Stat2, and together with the interferon regulatory factor (IRF9) they form the interferon-stimulated gene factor 3 (ISGF3). The ISGF3 translocates to the nucleus to initiate the transcription of the Interferon-sensitive response element (ISRE). This leads to an antiviral response, immunoregulation, antigen presentation, and checkpoint proteins. The ISRE genes also activate IFN-regulated genes. These along with lipopolysaccharides or foreign pathogens activates interferon Regulatory Factor 7 (IRF7). IRF7 is phosphorylated and bound with nuclear factor kappa B (NFKB). This causes the induction of type 1 INFs, which further activates the JAK/STAT pathway. IFNAR1 and IFNAR2 signal through TYK2 and JAK1 also trigger the activation of the NFKB pathway through phosphorylated STAT3, phosphoinositide 3-kinase (PI3K), protein kinase B (AKT), and TNF receptor-associated factors (TRAFs). They act through IKKa and IKKb to drive NFKB induction of genes associated with survival signals, antigen processing and presentation, and proliferation.

References
PMID 29126136, PMID 10049744, PMID 16912135, PMID 12034032, PMID 11747625, PMID 31842362, PMID 11752352, PMID 17562848, PMID 9630560, PMID 10688651, PMID 12359225, PMID 19361440, PMID 1848670

Pathway: Interferon beta-1a Action Pathway (SMP0126027, PW127601)